Automatic matches of the figure's words to Homo sapiens gene names (unchecked): ADAMTS9, ADAMTS20, ADAMTS2, ADAMTS6, ADAMTS13, ADAMTS17, ADAMTS1, ADAMTS5, ADAMTS14, ADAMTS19, ADAMTS15, ADAMTS7, ADAMTS16, ADAMTS10, ADAMTS18, ADAMTS8, ADAMTS12, FURIN, LRP1
Automatic matches of the figure's words to Mus musculus gene names (unchecked): Adamts9, Adamts20, Adamts2, Adamts6, Adamts13, Adamts17, Adamts1, Adamts14, Adamts19, Adamts15, Adamts7, Adamts16, Adamts10, Adamts18, Adamts3, Adamts8, Adamts12, Furin, Lrp1

Caption: Steps that regulate ADAMTS protease expression and activity. ADAMTS proteases can be regulated transcriptionally, during mRNA splicing or translation into protein. Major posttranslational regulatory steps include furin-mediated activation of ADAMTS proteases and the localization of ADAMTS protease activity in the pericellular or extracellular matrix. In addition, re-uptake of active ADAMTS proteases mediated by LRP1 results in the localization of ADAMTS protease activity to intracellular compartments, such as the primary cilium or the nucleus or in the clearance of protease activity from the extracellular matrix. Cellular and extracellular compartments are labeled in blue and points of regulation in red. Some ADAMTS proteases discussed in the review are depicted. Exceptions, such as activation of ADAMTS proteases in the secretory pathway or the ECM or absence of furin processing are described in the text only.
Paper: Regulation of ADAMTS Proteases. Keron W. J. Rose, et al. Front Mol Biosci. 2021;8:701959. PMC8275829, F2
Pathway figure: ADAMTS Proteases
